L-Nδ-acetylornithine biosynthesis

8 reactions in ModelSEED biochemistry, ordered through shared intermediates.

1. L-Arginine amidinohydrolase (rxn00394): H2O + L-Arginine => Ornithine + Urea. EC 3.5.3.1
2. L-Ornithine:2-oxo-acid aminotransferase (rxn00467): 2-Oxoglutarate + Ornithine <=> L-Glutamate + L-Glutamate5-semialdehyde. EC 2.6.1.13
3. ATP:L-glutamate 5-phosphotransferase (rxn00179): ATP + L-Glutamate <=> ADP + L-Glutamyl 5-phosphate. EC 2.7.2.11; dG'0 8.0 +/- 0.6 kcal/mol (eQuilibrator)
4. L-glutamate-5-semialdehyde:NADP+ 5-oxidoreductase (phosphorylating) (rxn02373): NADP + Phosphate + L-Glutamate5-semialdehyde <=> NADPH + H+ + L-Glutamyl 5-phosphate. EC 1.2.1.41; dG'0 3.4 +/- 0.4 kcal/mol (eQuilibrator)
5. unnamed reaction (rxn41295): L-Proline + ETR-Quinones <=> H+ + 1-Pyrroline-5-carboxylate + ETR-Quinols
6. R03314 (rxn02374): L-Glutamate5-semialdehyde <=> H2O + H+ + 1-Pyrroline-5-carboxylate
7. RXN-12667.c (rxn23093): Ornithine => L-N-delta-acetylornithine. EC 2.3.1.-
8. unnamed reaction (rxn41978): Acetyl-CoA + Ornithine <=> CoA + H+ + L-N-delta-acetylornithine

Classes: L-Ornithine Biosynthesis; Other Amino Acid Biosynthesis; Amino Acid Biosynthesis

Contains: L-arginine degradation VII (arginase 3 pathway)